Left side:
- (+)-isomalbrancheamide B [(+)-isomalbrancheamide B(1+)]: CHEBI:145678; formula C21H25ClN3O, charge 1; SMILES CC1(C)c2[nH]c3ccc(Cl)cc3c2C[C@@]23C[NH+]4CCC[C@]4(C[C@@H]12)C(=O)N3
- bromide: CHEBI:15858; formula Br, charge -1; SMILES [Br-]
- FADH2 [FADH2(2−)]: CHEBI:58307; formula C27H33N9O15P2, charge -2; SMILES Cc1cc2c(cc1C)N(C[C@H](O)[C@H](O)[C@H](O)COP(=O)([O-])OP(=O)([O-])OC[C@H]1O[C@@H](n3cnc4c(N)ncnc43)[C@H](O)[C@@H]1O)c1[nH]c(=O)[nH]c(=O)c1N2
- O2 [dioxygen]: CHEBI:15379; formula O2, charge 0; SMILES O=O
Right side:
- (+)-isomalbrancheamide D [(+)-isomalbrancheamide D(1+)]: CHEBI:145930; formula C21H24BrClN3O, charge 1; SMILES CC1(C)c2[nH]c3cc(Br)c(Cl)cc3c2C[C@@]23C[NH+]4CCC[C@]4(C[C@@H]12)C(=O)N3
- FAD [FAD(3−)]: CHEBI:57692; formula C27H30N9O15P2, charge -3; SMILES Cc1cc2nc3c(=O)[n-]c(=O)nc-3n(C[C@H](O)[C@H](O)[C@H](O)COP(=O)([O-])OP(=O)([O-])OC[C@H]3O[C@@H](n4cnc5c(N)ncnc54)[C@H](O)[C@@H]3O)c2cc1C
- 2 x H2O [water]: CHEBI:15377; formula H2O, charge 0; SMILES O
Reaction SMILES (left to right): [H][C@@]12C[C@]34CCC[NH+]3C[C@@]1(CC1=C(NC3=CC=C(Cl)C=C31)C2(C)C)NC4=O.[Br-].CC1=CC2=C(C=C1C)N(C[C@H](O)[C@H](O)[C@H](O)COP(=O)([O-])OP(=O)([O-])OC[C@H]1O[C@@H](N3C=NC4=C3N=CN=C4N)[C@H](O)[C@@H]1O)C1=C(N2)C(=O)NC(=O)N1.O=O>>[H][C@@]12C[C@]34CCC[NH+]3C[C@@]1(CC1=C(NC3=CC(Br)=C(Cl)C=C31)C2(C)C)NC4=O.CC1=CC2=C(C=C1C)N(C[C@H](O)[C@H](O)[C@H](O)COP(=O)([O-])OP(=O)([O-])OC[C@H]1O[C@@H](N3C=NC4=C3N=CN=C4N)[C@H](O)[C@@H]1O)C1=NC(=O)[N-]C(=O)C1=N2.[H]O[H].[H]O[H]
Status: approved, chemically balanced.

Enzymes curated in Swiss-Prot (1 proteins, 1 organisms):
- Malbranchea aurantiaca: malA, Flavin-dependent halogenase malA (L0E155; physiological direction left-to-right; experimental; PMID:28777910)

Literature: PMID:28777910

These participants make up RHEA:62732: (+)-isomalbrancheamide B + bromide + FADH2 + O2 = (+)-isomalbrancheamide D + FAD + 2 H2O
